OptFlux repository model iAbaylyiV4: alginate biosynthesis I (algal)
Organism: Acinetobacter baylyi ADP1
1 reaction and 1 gene.
The model file names no subsystems; reactions are grouped by the subsystem or pathway that their identifiers have in BiGG, VMH, KEGG or MetaCyc, so a group may be only a fragment of its pathway.

- gdp-mannose + 2 nad + h2o <-> 2 nadh + gdp-mannuronate in the cytosol. gdp-mannose 6-dehydrogenase, encoded by tviB [ACIAD0087].